Monounsaturated fatty acid biosynthesis in Ricinus communis (Castor bean)

Class: Lipid metabolism

Member: Oleoyl-12-hydroxylase FAH12, gene FAH12, UniProt Q41131, EC 1.14.18.4
  a 1-acyl-2-(9Z)-octadecenoyl-sn-glycero-3-phosphocholine + 2 Fe(II)-[cytochrome b5] + O2 + 2 H(+) => a 1-acyl-2-[(R)-12-hydroxyoleoyl]-sn-glycero-3-phosphocholine + 2 Fe(III)-[cytochrome b5] + H2O [RHEA:46360] PMID:1417766, PMID:8784737
  Regulation: Inhibited by oleoyloxyethyl phosphocholine.
  Location: Microsome membrane; Multi-pass membrane protein
  Function: Oleoyl-12-hydroxylase involved in the biosynthesis of ricinoleate (12-hydroxy-cis-9-octadecenoate), the major fatty acid constituent of the oil seeds from castor bean plants. Catalyzes the hydroxylation at the 12-position of 1-acyl-2-oleoyl-sn-glycero-3-phosphocholine (2-oleoyl-PC), which seems to be the actual physiological subtrate (PubMed:1417766, PubMed:8784737). It uses cytochrome b5 as an electron donor (PubMed:1417766). May also be involved in the production of lesquerolic acid (14-hydroxyeicos-cis-ll-enoic acid) in vitro (PubMed:9085577).
  Evidence for the pathway: experimental (PMID:27056057)
